MNXR196204: feruloyl-CoA:feruloylacetyl-CoA feruloyltransferase (curcumin-forming)

Reaction: Curcumin + CO2 + 4 H(+) + 2 CoA = (E)-feruloyl-CoA + Feruloyl-diketide-CoA + H2O
Mass and charge balanced.
Compounds:
- Curcumin (MNXM1363623; keggC:C10443), C21H20O6, charge 0, SMILES COC1=C(O)C=CC(/C=C/C(=O)/C=C(O)/C=C/C2=CC(OC)=C(O)C=C2)=C1
- CO2 (MNXM13; chebi:16526), CO2, charge 0, SMILES O=C=O
- H(+) (MNXM1; mnx:PROTON), H, charge 1, SMILES [H+]
- CoA (MNXM727276; chebi:57287), C21H32N7O16P3S, charge -4, SMILES CC(C)(COP(=O)([O-])OP(=O)([O-])OC[C@H]1O[C@@H](N2C=NC3=C2N=CN=C3N)[C@H](O)[C@@H]1OP(=O)([O-])[O-])[C@@H](O)C(=O)NCCC(=O)NCCS
- (E)-feruloyl-CoA (MNXM1369395; chebi:87305), C31H40N7O19P3S, charge -4, SMILES COC1=CC(/C=C/C(=O)SCCNC(=O)CCNC(=O)[C@H](O)C(C)(C)COP(=O)([O-])OP(=O)([O-])OC[C@H]2O[C@@H](N3C=NC4=C3N=CN=C4N)[C@H](O)[C@@H]2OP(=O)([O-])[O-])=CC=C1O
- Feruloyl-diketide-CoA (MNXM735433; keggC:C17741), C33H46N7O20P3S, charge 0, SMILES COC1=CC(/C=C/C(=O)CC(=O)SCCNC(=O)CCNC(=O)[C@H](O)C(C)(C)COP(=O)(O)OP(=O)(O)OC[C@H]2O[C@@H](N3C=NC4=C3N=CN=C4N)[C@H](O)[C@@H]2OP(=O)(O)O)=CC=C1O
- H2O (WATER; mnx:WATER), H2O, charge 0, SMILES [H]O[H]
EC numbers: 2.3.1.217 (curcumin synthase)

The same reaction in each source database:
- KEGG R08810 (feruloyl-CoA:feruloylacetyl-CoA feruloyltransferase (curcumin-forming)): Feruloyl-diketide-CoA + Feruloyl-CoA + H2O <=> Curcumin + 2 CoA + CO2
- MetaCyc RXN-11226: feruloyl-CoA + feruloylacetyl-CoA + H2O => curcumin + 2 coenzyme A + CO2
